One subsystem of Published model iRS1597, a genome-scale metabolic model of Arabidopsis thaliana: 4 reactions and 14 genes.
The model file names no subsystems; reactions are grouped by the subsystem or pathway that their identifiers have in BiGG, VMH, KEGG or MetaCyc, so a group may be only a fragment of its pathway.

- ADP + 2 H+ + D-Ribulose 1,5-bisphosphate -> ATP + D-Ribulose 5-phosphate in the cytoplasm. ATP:D-ribulose-5-phosphate 1-phosphotransferase, encoded by PRK [AT1G32060].
- ADP + 2 H+ + D-Ribulose 1,5-bisphosphate -> ATP + D-Ribulose 5-phosphate in the plastid. ATP:D-ribulose-5-phosphate 1-phosphotransferase, encoded by PRK [AT1G32060].
- Glycerone phosphate + D-Erythrose 4-phosphate -> Sedoheptulose 1,7-bisphosphate in the plastid. Sedoheptulose 1,7-bisphosphate D-glyceraldehyde-3-phosphate-lyase, encoded by PDE345 [AT2G01140] or FBA1 [AT2G21330] or (FBA6 [AT2G36460] and FBA7 [AT4G26520] and FBA5 [AT4G26530] and FBA4 [AT5G03690]) or FBA8 [AT3G52930] or FBA2 [AT4G38970].
- H2O + CO2 + D-Ribulose 1,5-bisphosphate -> 2 3-Phospho-D-glycerate in the plastid. 3-phospho-D-glycerate carboxy-lyase (dimerizing;, encoded by RBCS1A [AT1G67090] and RBCS3B [AT5G38410] and RBCS2B [AT5G38420] and RBCS1B [AT5G38430] and rbcL [ARTHCP030].

Subsystem: Carbon fixation in photosynthetic organisms